Reaction: O2 + 4-Methoxybenzyl alcohol <-> H2O2 + 4-Methoxybenzaldehyde (SABIO-RK)
MetaNetX Reaction: MNXR129588

Pleurotus eryngii: aryl-alcohol oxidase (EC 1.1.3.7).
  O2 + 4-Methoxybenzyl alcohol => H2O2 + 4-Methoxybenzaldehyde; rate law Michaelis-Menten; recombinant; pH 6, 24 °C; Km(4-Methoxybenzyl alcohol) 2.7e-05 ± 4e-06 M, kcat/Km(4-Methoxybenzyl alcohol) 5.233e+06 ± 6.15e+05 M^-1 s^-1, concentration(4-Methoxybenzyl alcohol) 0 to 0.008 M, kcat 142 ± 5 s^-1
Also curated for: Pleurotus eryngii EC 1.1.3.7 aryl-alcohol oxidase (PMID 15813702).